TCEAL3: innate immunity interactions
Curated in InnateDB. Organism: Homo sapiens.

Ubiquitination reaction involving TCEAL3 and UBB (ubiquitination reaction). ubiquitinase assay, T cell, T-lymphocyte cell line, PMID 24816145